ModelSEED model template for mycobacteria. Each reaction is followed by the functional roles that bring it into a model.

UDPglucuronate + Codeine <=> UDP + H+ + Codeine-6-glucuronide (rxn11789; conditional)
UDPglucuronate + Morphine <=> UDP + H+ + Morphine-3-glucuronide (rxn11790; conditional)
UDPglucuronate + Morphine <=> UDP + H+ + Morphine-6-glucuronide (rxn11791; conditional)
NADPH + O2 + Tamoxifen <=> H2O + NADP + Tamoxifen N-oxide (rxn11794; conditional)
NADPH + O2 + H+ + Tamoxifen <=> H2O + NADP + Hydroxytamoxifen (rxn11795; conditional)
  requires: unspecific monooxygenase (EC 1.14.14.1)
NADPH + O2 + H+ + N-Desmethyltamoxifen <=> H2O + NADP + Endoxifen (rxn11798; conditional)
  requires: unspecific monooxygenase (EC 1.14.14.1)
NADPH + O2 + H+ + Tamoxifen <=> H2O + NADP + alpha-Hydroxytamoxifen (rxn11799; conditional)
  requires: unspecific monooxygenase (EC 1.14.14.1)
NADPH + O2 + H+ + N-Desmethyltamoxifen <=> H2O + NADP + alpha-Hydroxy-N-desmethyltamoxifen (rxn11802; conditional)
  requires: unspecific monooxygenase (EC 1.14.14.1)
NADPH + O2 + H+ + Cyclophosphamide anhydrous <=> H2O + NADP + 4-Hydroxycyclophosphamide (rxn11803; conditional)
  requires: unspecific monooxygenase (EC 1.14.14.1)
4-Hydroxycyclophosphamide <=> Aldophosphamide (rxn11806; gapfilling)
Aldophosphamide <=> H+ + Propenal + Phosphamide mustard (rxn11807; gapfilling)
NADPH + O2 + H+ + Ifosfamide <=> H2O + NADP + 4-Hydroxyifosfamide (rxn11813; conditional)
  requires: unspecific monooxygenase (EC 1.14.14.1)
4-Hydroxyifosfamide <=> Aldoifosfamide (rxn11816; gapfilling)
Aldoifosfamide <=> H+ + Propenal + Isophosphamide mustard (rxn11817; gapfilling)
NADPH + O2 + H+ + Lidocaine <=> H2O + NADP + 3-Hydroxylidocaine (rxn11822; conditional)
  requires: unspecific monooxygenase (EC 1.14.14.1)
H2O + Lidocaine <=> H+ + 2,6-DMA + N,N-Diethylglycine (rxn11828; conditional)
H2O + Monoethylglycinexylidide <=> H+ + 2,6-DMA + N-Ethylglycine (rxn12033; conditional)
NADPH + O2 + H+ + Felbamate <=> H2O + NADP + p-Hydroxyfelbamate (rxn11831; conditional)
  requires: unspecific monooxygenase (EC 1.14.14.1)
NADPH + O2 + H+ + Felbamate <=> H2O + NADP + 2-Hydroxyfelbamate (rxn11832; conditional)
  requires: unspecific monooxygenase (EC 1.14.14.1)
3-Carbamoyl-2-phenylpropionaldehyde <=> 4-Hydroxy-5-phenyltetrahydro-1,3-oxazin-2-one (rxn11837; gapfilling)
H2O + NAD + 3-Carbamoyl-2-phenylpropionaldehyde <=> NADH + 2 H+ + 3-Carbamoyl-2-phenylpropionic acid (rxn11835; conditional)
H2O + 5-Phenyl-1,3-oxazinane-2,4-dione <=> H+ + 3-Carbamoyl-2-phenylpropionic acid (rxn12037; gapfilling)
NAD + 4-Hydroxy-5-phenyltetrahydro-1,3-oxazin-2-one <=> NADH + H+ + 5-Phenyl-1,3-oxazinane-2,4-dione (rxn11838; conditional)
  requires: alcohol dehydrogenase (EC 1.1.1.1)
NADPH + O2 + H+ + Carbamazepine <=> H2O + NADP + Carbamazepine epoxide (rxn11840; conditional)
  requires: unspecific monooxygenase (EC 1.14.14.1)
NADPH + O2 + H+ + Carbamazepine <=> H2O + NADP + 3-Hydroxycarbamazepine (rxn11841; conditional)
  requires: unspecific monooxygenase (EC 1.14.14.1)
H2O + Carbamazepine epoxide <=> Dihydroxycarbazepine (rxn11842; conditional)
NADPH + O2 + H+ + Valproic acid <=> H2O + NADP + 4-OH-VPA (rxn11852; conditional)
  requires: unspecific monooxygenase (EC 1.14.14.1)
NADPH + O2 + H+ + Valproic acid <=> H2O + NADP + 5-OH-VPA (rxn11853; conditional)
  requires: unspecific monooxygenase (EC 1.14.14.1)
NADPH + O2 + H+ + Valproic acid <=> H2O + NADP + 3-OH-VPA (rxn11854; conditional)
  requires: unspecific monooxygenase (EC 1.14.14.1)
H2O + O2 + Didemethylcitalopram <=> NH3 + H2O2 + Citalopram aldehyde (rxn11875; conditional)
H2O + O2 + Citalopram aldehyde <=> H2O2 + H+ + Citalopram propionic acid (rxn11876; conditional)
  requires: aldehyde oxidase (EC 1.2.3.1)
H2O + H+ + Felbamate <=> CO2 + NH3 + 2-Phenyl-1,3-propanediol monocarbamate (rxn12035; gapfilling)
NAD + 2-Phenyl-1,3-propanediol monocarbamate <=> NADH + H+ + 3-Carbamoyl-2-phenylpropionaldehyde (rxn11834; conditional)
  requires: alcohol dehydrogenase (EC 1.1.1.1)
H2O + O2 + Citalopram <=> H2O2 + (CH3)2NH + Citalopram aldehyde (rxn12038; conditional)
H2O + O2 + Demethylcitalopram <=> H2O2 + Methanamine + Citalopram aldehyde (rxn12039; conditional)
GSH + Aldophosphamide <=> H2O + 4-Glutathionyl cyclophosphamide (rxn11808; conditional)
NADH + H+ + Aldophosphamide <=> NAD + Alcophosphamide (rxn11809; conditional)
  requires: alcohol dehydrogenase (EC 1.1.1.1)
H2O + NAD + Aldophosphamide <=> NADH + 2 H+ + Carboxyphosphamide (rxn11810; conditional)
H2O + NADP + Aldophosphamide <=> NADPH + 2 H+ + Carboxyphosphamide (rxn11811; conditional)

Name of this pathway: Drug metabolism - cytochrome P450